T0901317
Tetraodon, Comparative Toxicogenomics Database, MeSH C423915

Interactions in context:
- T0901317 binds to and results in increased activity of NR1H4 protein (PMID 21291553)
- T0901317 binds to and results in increased activity of NR1I2 protein (PMID 21291553)
